TWIST2 (twist homolog 2 (Drosophila))
Signalling relations curated in SPIKE. Organism: Homo sapiens.

- Interacts with: SREBF1 (IP) [PMID 16713569]